microRNA: hsa-miR-487b-3p
Species: Homo sapiens
Database: miRTarBase
Content: experimentally tested microRNA to target interactions; genes are those of the organism named

Repressed targets with strong evidence (8):
- BMI1 (BMI1 proto-oncogene, polycomb ring finger): ChIP-seq, Luciferase reporter assay, Microarray, qRT-PCR, Western blot; PMID 23426183
- GRM3 (glutamate metabotropic receptor 3): Luciferase reporter assay, Western blot; PMID 28114282
- KRAS (KRas proto-oncogene, GTPase): ChIP-seq, Luciferase reporter assay, Microarray, qRT-PCR, Western blot (site UUCACCUACUGGGACAUGCUAA); PMID 23426183
- MAGI2 (membrane associated guanylate kinase, WW and PDZ domain containing 2): Luciferase reporter assay, Microarray, qRT-PCR, Western blot (site aaaucuuguuuacuguaugaua); PMID 24258346
- MYC (MYC proto-oncogene, bHLH transcription factor): ChIP-seq, Luciferase reporter assay, Microarray, qRT-PCR, Western blot (site UUCACCUACUGGGACAUGCUAA); PMID 23426183
- SUZ12 (SUZ12 polycomb repressive complex 2 subunit): ChIP-seq, Luciferase reporter assay, Microarray, qRT-PCR, Western blot; PMID 23426183
- THBS1 (thrombospondin 1): Luciferase reporter assay; PMID 25660232
- WNT5A (Wnt family member 5A): ChIP-seq, Luciferase reporter assay, Microarray, qRT-PCR, Western blot; PMID 23426183

Weak evidence from HITS-CLIP, PMID 23824327 (1):
TMEM40

Weak evidence from HITS-CLIP, PMID 24374217 (6):
NXF1 SOBP MINK1 CPEB4 KCTD10 PRELID3B

Weak evidence from PAR-CLIP, PMID 21572407 (1):
ARPP19

Weak evidence from PAR-CLIP, PMID 23446348 (1):
- FRRS1 (ferric chelate reductase 1)

Weak evidence from PAR-CLIP, PMID 23592263 (1):
UFC1

Weak evidence from PAR-CLIP, PMID 26701625 (1):
- EVI5 (ecotropic viral integration site 5)

Weak evidence from PAR-CLIP, PMID 27292025 (1):
L2HGDH
